STARD9, StAR-related lipid transfer (START) domain containing 9 (Macaca mulatta)

Lipid-related gene in the LIPID MAPS Proteome Database (LMP014934). Gene ID 708953.

Alternate names: StAR-related lipid transfer (START) domain containing 9;
Map Location: chromosome:7